# BCL6 (BCL6 transcription repressor)

Organism: Homo sapiens
Source: PhosphoSitePlus regulatory sites

Modified sites with a known effect (4):
- R305 dimethylation: KASKEEErPSSEDEI | process: transcription, inhibited | PMID 30082494
- S333 phosphorylation: KGLVSPQsPQKSDCQ | function: protein degradation | PMID 9649500
- S343 phosphorylation: KSDCQPNsPTESCSS | function: protein degradation | PMID 9649500
- K379 acetylation: ACNWKKYkFIVLNSL | function: molecular association, regulation | protein binding: HDAC2 (disrupted) | PMID 12402037

Protein type: C2H2-type zinc finger protein; Oncoprotein; Transcription factor
UniProt: P41182
